AMP biosynthesis via de novo pathway in Aromatoleum aromaticum (strain DSM 19018 / LMG 30748 / EbN1) (Azoarcus sp. (strain EbN1))

Class: Purine metabolism

Sub-pathway: AMP from IMP
Step 1 of 2: Adenylosuccinate synthetase, gene purA (AZOSEA06640), UniProt Q5P7C4, EC 6.3.4.4
  IMP + L-aspartate + GTP = N(6)-(1,2-dicarboxyethyl)-AMP + GDP + phosphate + 2 H(+) [RHEA:15753]
  Cofactors: Mg(2+)
  Location: Cytoplasm
  Evidence for the pathway: by sequence model
